Organism: Legionella pneumophila subsp. pneumophila (strain Philadelphia 1 / ATCC 33152 / DSM 7513)

Sub-pathway: menaquinol from 1,4-dihydroxy-2-naphthoate
Step 2 of 2: Ubiquinone/menaquinone biosynthesis C-methyltransferase UbiE, gene ubiE (lpg2903), UniProt Q5ZRH9, EC 2.1.1.163, 2.1.1.201
  a 2-demethylmenaquinol + S-adenosyl-L-methionine = a menaquinol + S-adenosyl-L-homocysteine + H(+) [RHEA:42640]
  a 2-methoxy-6-(all-trans-polyprenyl)benzene-1,4-diol + S-adenosyl-L-methionine = a 5-methoxy-2-methyl-3-(all-trans-polyprenyl)benzene-1,4-diol + S-adenosyl-L-homocysteine + H(+) [RHEA:28286]
  Function: Methyltransferase required for the conversion of demethylmenaquinol (DMKH2) to menaquinol (MKH2) and the conversion of 2-polyprenyl-6-methoxy-1,4-benzoquinol (DDMQH2) to 2-polyprenyl-3-methyl-6-methoxy-1,4-benzoquinol (DMQH2).
  Evidence for the pathway: by sequence model

Pathway: menaquinone biosynthesis (quinol/quinone metabolism) in Legionella pneumophila subsp. pneumophila (strain Philadelphia 1 / ATCC 33152 / DSM 7513).
